anethole
Ovis aries, Comparative Toxicogenomics Database, MeSH C006578

Anethole affects the activity of protein:
- LDLR (PMID 15663186)
